Organisms with evidence: Sphingomonas sp. SYK6, Pseudomonas sp. HR199, Sphingobium sp. SYK-6, Comamonas testosteroni, Phytopseudomonas straminea, Pseudomonas putida KT2440, Pseudomonas putida, Escherichia coli str. K-12 substr. MG1655
Source: MetaCyc
The source copy stores no step order; order and directions below are inferred from shared metabolites.

Reaction steps:
1. vanillin + H2O + NAD+ => vanillate + NADH + 2 H+ (EC 1.2.1.67)
   enzyme: vanillin dehydrogenase [Sphingomonas sp. SYK6], encoded by ligV (A2PZP3)
   enzyme: vanillin dehydrogenase [Pseudomonas sp. HR199], encoded by vdh (O05619)
   enzyme: vanillin dehydrogenase [Sphingobium sp. SYK-6], encoded by bzaA (G2IKR4), desV (G2IKV5)
2. vanillate + a tetrahydrofolate => protocatechuate + a 5-methyltetrahydrofolate (EC 2.1.1.341)
   enzyme: vanillate O-demethylase [Sphingomonas sp. SYK6], encoded by ligM (SLG_12740)
3. oxygen + protocatechuate => H+ + 4-carboxy-2-hydroxymuconate-6-semialdehyde (EC 1.13.11.8)
   enzyme: protocatechuate 4,5-dioxygenase [Comamonas testosteroni], encoded by PmdA (Q8RNY0) + PmdB (Q8RNX9); cofactors: Fe2+; inhibited by Ni2+, Mn2+, Co2+
   enzyme: protocatechuate:oxygen 4,5-oxidoreductase (decyclizing) [Sphingomonas sp. SYK6], encoded by ligB (P22636) + ligA (P22635)
4. 4-carboxy-2-hydroxymuconate-6-semialdehyde => 2-hydroxy-4-carboxymuconate semialdehyde hemiacetal (spontaneous)
5. 2-hydroxy-4-carboxymuconate semialdehyde hemiacetal + NADP+ => 2-pyrone-4,6-dicarboxylate + NADPH + H+ (EC 1.1.1.312)
   enzyme: 4-carboxy-2-hydroxymuconate-6-semialdehyde dehydrogenase [Pseudomonas straminea], encoded by proD (Q75T27); inhibited by Hg2+, p-chloromercuribenzoate, N-ethylmaleimide, iodoacetate
   enzyme: 2-hydroxy-4-carboxymuconate-6-semialdehyde dehydrogenase [Sphingomonas sp. SYK6], encoded by ligC (Q9KWL3); inhibited by Hg2+, p-chloromercuribenzoate, 5,5'-dithio-bis-2-nitrobenzoate
6. 2-pyrone-4,6-dicarboxylate + H2O => (1E)-4-oxobut-1-ene-1,2,4-tricarboxylate + H+ (EC 3.1.1.57)
   enzyme: 2-pyrone-4,6-dicarboxylate hydrolase [Comamonas testosteroni], encoded by pmdD (Q93PS7); inhibited by Mn2+, Co2+, Cu2+, Zn2+
   enzyme: 2-pyrone-4,6-dicarboxylate hydrolase [Sphingomonas sp. SYK6], encoded by ligI (SLG_12570); inhibited by Zn2+, N-ethylmaleimide, 5,5'-dithio-bis-2-nitrobenzoate
   enzyme: 2-pyrone-4,6-dicarboxylate hydrolase [Pseudomonas straminea], encoded by proL (Q75T30); inhibited by p-chloromercuribenzoate, Hg2+, Cu2+, Mn2+, Zn2+, Co2+
   enzyme: 2-pyrone-4,6-dicarboxylate hydrolase, gene not recorded
7. (1E)-4-oxobut-1-ene-1,2,4-tricarboxylate <=> (1E,3E)-4-hydroxybuta-1,3-diene-1,2,4-tricarboxylate (EC 5.3.2.8; spontaneous)
   enzyme: 4-oxalomesaconate tautomerase [Pseudomonas putida], encoded by gllD (PP_2513)
8. (1E,3E)-4-hydroxybuta-1,3-diene-1,2,4-tricarboxylate + H2O <=> 2-hydroxy-4-oxobutane-1,2,4-tricarboxylate (EC 4.2.1.83)
   enzyme: 4-oxalomesaconate hydratase [Sphingomonas sp. SYK6], encoded by ligJ (SLG_12520); activated by L-cysteine; inhibited by Hg2+
   enzyme: 4-carboxy-2-hydroxymuconate hydratase [Comamonas testosteroni], encoded by pmdE (Q93PS9)
   enzyme: 4-oxalmesaconate hydratase [Pseudomonas putida], encoded by gllB (PP_2515); cofactors: Zn2+; located in cytosol
   enzyme: 4-oxalomesaconate hydratase [Pseudomonas straminea], encoded by proH (Q9AQI1); inhibited by copper sulfate, Hg2+, Zn2+, p-chloromercuribenzoate
9. 2-hydroxy-4-oxobutane-1,2,4-tricarboxylate <=> pyruvate + oxaloacetate (EC 4.1.3.17)
   enzyme: 4-carboxy-4-hydroxy-2-oxoadipate aldolase [Pseudomonas putida], encoded by galC (PP_2514); cofactors: Mn2+, Mg2+; inhibited by oxaloacetate (noncompetitive)
   enzyme: 4-carboxy-4-hydroxy-2-oxoadipate aldolase [Comamonas testosteroni], encoded by pmdF (Q93PS8)
   enzyme: 4-oxalocitramalate aldolase [Pseudomonas straminea], encoded by proA (Q9AQI0); cofactors: Mg2+; inhibited by oxaloacetate (competitive), p-chloromercuribenzoate, Hg2+
   enzyme: 4-oxalocitramalate aldolase [Sphingomonas sp. SYK6], encoded by ligK (SLG_12550); cofactors: Mg2+; inhibited by Hg2+, oxaloacetate (competitive), N-ethylmaleimide
   enzyme: 4-hydroxy-4-methyl-2-oxoglutarate aldolase [Pseudomonas putida], encoded by gllC
10. oxaloacetate + H+ => pyruvate + CO2 (EC 4.1.1.112)
   enzyme: oxaloacetate β-decarboxylase [Pseudomonas straminea], encoded by proA (Q9AQI0)
   enzyme: oxaloacetate decarboxylase [Escherichia coli], encoded by eda (b1850); located in cytosol
   enzyme: oxaloacetate β-decarboxylase [Sphingomonas sp. SYK6], encoded by ligK (SLG_12550); cofactors: Mg2+

Genes (25): ligV, vdh, bzaA, desV, ligM, PmdA, PmdB, ligB, ligA, proD, ligC, pmdD, ligI, proL, gllD, ligJ, pmdE, gllB, proH, galC, pmdF, proA, ligK, gllC, eda

Pathway name: superpathway of vanillin and vanillate degradation

Identifier: PWY-6338
Pathway class: Vanillin Degradation
Sub-pathways: protocatechuate degradation I (meta-cleavage pathway); vanillin and vanillate degradation I
Expected taxonomic range: Bacteria
Key reactions: protocatechuate:oxygen 4,5-oxidoreductase (decyclizing); vanillate O-demethylase
